# SHARP-CtIP-RBP-Jkappa complex

Organism: Homo sapiens

## Subunits
DNA endonuclease RBBP8 (RBBP8, UniProt Q99708), EC 3.1.-.-. Endonuclease that cooperates with the MRE11-RAD50-NBN (MRN) complex in processing meiotic and mitotic double-strand breaks (DSBs) by ensuring both resection and intrachromosomal association of the broken ends. Functions downstream of the MRN complex and ATM, promotes ATR activation and its recruitment to DSBs in the S/G2 phase facilitating the generation of ssDNA. Component of the BRCA1-RBBP8 complex that regulates CHEK1 activation and controls cell cycle G2/M checkpoints on DNA damage. Promotes microhomology-mediated alternative end joining (A-NHEJ) during class-switch recombination and plays an essential role in chromosomal translocations.
Recombining binding protein suppressor of hairless (RBPJ, UniProt Q06330). Transcriptional regulator that plays a central role in Notch signaling, a signaling pathway involved in cell-cell communication that regulates a broad spectrum of cell-fate determinations. Acts as a transcriptional repressor when it is not associated with Notch proteins. When associated with some NICD product of Notch proteins (Notch intracellular domain), it acts as a transcriptional activator that activates transcription of Notch target genes. Probably represses or activates transcription via the recruitment of chromatin remodeling complexes containing histone deacetylase or histone acetylase proteins, respectively. Specifically binds to the immunoglobulin kappa-type J segment recombination signal sequence. Binds specifically to methylated DNA.
Msx2-interacting protein (SPEN, UniProt Q96T58). May serve as a nuclear matrix platform that organizes and integrates transcriptional responses. In osteoblasts, supports transcription activation: synergizes with RUNX2 to enhance FGFR2-mediated activation of the osteocalcin FGF-responsive element (OCFRE) (By similarity). Has also been shown to be an essential corepressor protein, which probably regulates different key pathways such as the Notch pathway. Negative regulator of the Notch pathway via its interaction with RBPSUH, which prevents the association between NOTCH1 and RBPSUH, and therefore suppresses the transactivation activity of Notch signaling. Blocks the differentiation of precursor B-cells into marginal zone B-cells. Probably represses transcription via the recruitment of large complexes containing histone deacetylase proteins. May bind both to DNA and RNA.